Organism: Homo sapiens

Regulation collected from pathway and interaction resources:
- Binding partners, no direction known: GFI1B [HPRD, SPIKE; PMID 16713569, 17145710]

Intercellular roles and location: intracellular

Target: ANKS3
Identifier: Q6ZW76
Protein name: Ankyrin repeat and SAM domain-containing protein 3